Genes Differentially Expressed in Conidia and Hyphae of Aspergillus fumigatus upon Exposure to Human Neutrophils
Genes Differentially Expressed in Conidia and Hyphae of Aspergillus fumigatus upon Exposure to Human Neutrophils. Janyce A. Sugui, et al. PLoS One. 2008;3(7):e2655. PMC2481287, F8

The pathway was proposed based on the genes that were up-regulated in conidia. The locus ID and the predicted functions of these genes are listed (bold). The fatty acid molecules are degraded via beta-oxidation to produce acetyl-coA units. Two molecules of acetyl-coA are used in the glyoxylate cycle. The malate and oxaloacetate produced in the glyoxylate cycle can participate in gluconeogenesis and the succinate can be used to replenish the citric acid cycle. Alternatively, the acetyl-coA can be transported to mitochondria as acetyl-carnitine and enter the citric acid cycle. The fumarate produced in the citric acid cycle can then be used for gluconeogenesis. *Propionyl-coA is a secondary product of beta-oxidation of fatty acids with even numbers of carbon.
